RHEA:57620: dihydro-ML-236C carboxylate + reduced [NADPH--hemoprotein reductase] + O2 = ML-236C carboxylate + oxidized [NADPH--hemoprotein reductase] + 2 H2O + H(+)

Participants:
- dihydro-ML-236C carboxylate [4a,5-dihydro-ML-236C carboxylate]: CHEBI:142045; formula C18H29O4, charge -1; SMILES C[C@H]1C=C[C@H]2CCCC[C@@H]2[C@H]1CC[C@@H](O)C[C@@H](O)CC(=O)[O-]
- reduced [NADPH--hemoprotein reductase]: GENERIC:11964; reactive part FMNH2 (CHEBI:57618)
- O2 [dioxygen]: CHEBI:15379; formula O2, charge 0; SMILES O=O
- ML-236C carboxylate: CHEBI:142047; formula C18H27O4, charge -1; SMILES C[C@H]1C=CC2=CCCC[C@@H]2[C@H]1CC[C@@H](O)C[C@@H](O)CC(=O)[O-]
- oxidized [NADPH--hemoprotein reductase]: GENERIC:11965; reactive part FMN (CHEBI:58210)
- H(+) [hydron]: CHEBI:15378; formula H, charge 1; SMILES [H+]
- 2 x H2O [water]: CHEBI:15377; formula H2O, charge 0; SMILES O
Reaction SMILES (left to right): [H][C@@]12/C=C\[C@H](C)[C@H](CC[C@@H](O)C[C@@H](O)CC(=O)[O-])[C@@]1([H])CCCC2.CC1=C(C)C=C2C(=C1)NC1=C(NC(=O)NC1=O)N2C[C@H](O)[C@H](O)[C@H](O)COP(=O)([O-])[O-].O=O>>[H][C@]12CCCC=C1/C=C\[C@H](C)[C@@H]2CC[C@@H](O)C[C@@H](O)CC(=O)[O-].CC1=C(C)C=C2C(=C1)/N=C1/C(=O)[N-]C(=O)N=C1N2C[C@H](O)[C@H](O)[C@H](O)COP(=O)([O-])[O-].[H]O[H].[H]O[H].[H+]
Status: approved, chemically balanced.
Comment: Multi-step reaction: RHEA:57624 and RHEA:57628

Enzymes curated in Swiss-Prot (1 proteins, 1 organisms):
- Penicillium citrinum: mlcC, Dihydro-ML-236C monooxygenase mlcC (Q8J0F6; curator inference)

Literature: PMID:15034683, PMID:12172803
